PLEKHJ1: innate immunity interactions
Curated in InnateDB. Organism: Homo sapiens.

APP physically associates with PLEKHJ1 (physical association). protein array, PMID 21832049